Mono-Rhamnolipids (cpd27526) in ModelSEED biochemistry

formula C14H21O9R2, charge -1; SMILES *C[C@H](CC(=O)[O-])OC(=O)C[C@@H](C*)O[C@@H]1O[C@@H](C)[C@H](O)[C@@H](O)[C@H]1O

Synonyms: a mono-rhamnolipid

MetaCyc Mono-Rhamnolipids

Formed in:
- dTDP-rhamnose + 3-3-HAAs <=> H+ + dTDP + Mono-Rhamnolipids (rxn22123)
Consumed in:
- dTDP-rhamnose + Mono-Rhamnolipids <=> H+ + dTDP + Di-Rhamnolipids (rxn22124)